DDX28 (Homo sapiens): relations recorded in Comparative Toxicogenomics Database
Gene-to-gene relations here were derived automatically, often by joining two papers through a shared chemical. They need not mean that one gene acts on the other.

DDX28 is affected by 5-aza-2'-deoxycytidine [PMID 23300844]; CGP 52608 [PMID 28238834]; Delta(9)-tetrahydrocannabinol [PMID 29691375]; N(alpha)-methyl-L-tryptophan [PMID 31054353]; Silver [PMID 26014281]; aflatoxin B1 [PMID 28458013]; atrazine [PMID 22378314]; benzo[a]pyrene [PMID 27901495]; cisplatin [PMID 23300844]; copper(II) sulfate [PMID 19549813]; cyclosporin A [PMID 25562108]; cylindrospermopsin [PMID 24921660]; formaldehyde [PMID 20655997]; iron dichloride [PMID 35984750]; methotrexate [PMID 24449571]; nickel atom [PMID 25583101]; paracetamol [PMID 21420995, 33387578]; ribonucleotide; teriflunomide [PMID 29427785]; urethane [PMID 28818685].
DDX28 is in a complex with RORA.